pectic polysaccharide degradation locus of Bacteroides ovatus strain ATCC 8483 (PUL0791)

Experimentally studied polysaccharide utilization locus (dbCAN-PUL).
Substrate: pectic polysaccharide
Direction: degradation
Organism: Bacteroides ovatus strain ATCC 8483
Genome: NZ_CP012938.1, 844103-860542
Loci: Bovatus_RS03300-Bovatus_RS03325 (Bovatus_00676-Bovatus_00681)
Evidence: RNA-seq, reducing-sugar assay, growth assay
PMID: 39892338
CAZyme families: CE20,GH106,GH139,GH2,PL1_2

Genes in order:

Bovatus_RS03300, 1-3300 (+): CAZyme, GH106
Bovatus_RS03305, 3417-4850 (+): CAZyme, CE20
Bovatus_RS03310, 4884-7184 (+): CAZyme, GH139
Bovatus_RS03315, 7477-10131 (+): CAZyme, GH2
Bovatus_RS03320, 10269-14699 (+): transcription factor, HTH_AraC,HTH_AraC,DBD-SUPERFAMILY + 0036286,DBD-SUPERFAMILY + 0035607
Bovatus_RS03325, 14758-16440 (+): CAZyme, PL1_2